CYFIP2: innate immunity interactions
Curated in InnateDB. Organism: Homo sapiens.

- ZNF511 interacts with CYFIP2 (physical association). anti tag coimmunoprecipitation, epithelial cell, embryonic kidney cell line, PMID 26186194